Other reactions (pathway) (part 4 of 10)

ModelSEED model template for Gram-positive bacteria, version 7. Each reaction is followed by the functional roles that bring it into a model.

C10:0-Medium-chain length Polyhydroxyalkanoate. + C12:0-Medium-chain length Polyhydroxyalkanoate. + C6:0-Medium-chain length Polyhydroxyalkanoate + C8:0-Medium-chain length Polyhydroxyalkanoate. <=> Medium-chain length Polyhydroxyalkanoate (Total) (rxn12766; gapfilling)
PPi + H+ + AICAR <=> PRPP + C04051 (rxn12778; gapfilling)
3 H2O + 3 NADP + MTTL <=> 3 NADPH + 4 H+ + methanesulfonate (rxn12780; gapfilling)
H2O + NAD + m-Tolualdehyde <=> NADH + 2 H+ + m-toluate (rxn12781; gapfilling)
H2O + NAD + p-Tolualdehyde <=> NADH + 2 H+ + Toluate (rxn12782; gapfilling)
NADPH + O2 + 2 H+ + Episterol => 2 H2O + NADP + 5,7,24(28)-Ergostatrienol (rxn12918; gapfilling)
H2O + 1-Phosphatidyl-1D-myo-inositol 3,5-bisphosphate => Phosphate + H+ + 1-Phosphatidyl-1D-myo-inositol 3-phosphate (rxn12947; gapfilling)
UDP-glucose + 1,3-beta-D-Glucan(n-1) <=> UDP + 1,3-beta-Glucan (rxn12948; gapfilling)
NAD + 2-Isopropylmalate => NADH + CO2 + 4MOP (rxn13022; gapfilling)
S-Adenosyl-L-methionine + Putrescine => CO2 + 5-Methylthioadenosine + Spermidine (rxn13085; gapfilling)
H2O + D-Glucosamine1-phosphate <=> NH3 + D-fructose-6-phosphate (rxn13141; gapfilling)
NADPH + O2 + H+ + L-Kynurenine => H2O + NADP + 3-Hydroxykynurenine (rxn13171; gapfilling)
0.5 O2 + 3-Hexaprenyl-4-hydroxybenzoate => 3-Hexaprenyl-4,5-dihydroxybenzoate (rxn13204; gapfilling)
S-Adenosyl-L-methionine + trans-Aconitate <=> S-Adenosyl-homocysteine + E-3-carboxyl-2-pentenedioate 5-methyl ester (rxn13218; gapfilling)
3 NADH + 3 O2 + 2 H+ + Lanosterol => 4 H2O + 3 NAD + Formate + 4,4-dimethylcholesta-8,14,24-trienol (rxn13341; gapfilling)
NADP + Precorrin 2 <=> NADPH + 2 H+ + Sirohydrochlorin (rxn13395; gapfilling)
2 H2O + UTP => 2 Phosphate + 3 H+ + UMP (rxn13414; gapfilling)
H2O + H+ + Tiglyl-CoA <=> 3-Hydroxy-2-methyl-butyryl-CoA (rxn13450; gapfilling)
GDP-mannose + DMAPP <=> GDP + Polyprenyl-mannose (rxn13530; gapfilling)
NAD + Isovaleryl-CoA <=> NADH + H+ + Dimethylacryloyl-CoA (rxn13659; gapfilling)
2 NADH + O2 + 2 H+ => 2 H2O + 2 NAD (rxn13771; gapfilling)
Isopentenyl phosphate <=> DMAP (rxn13773; gapfilling)
NADH + O2 + H+ + phenazine-1-carboxylic acid => H2O + NAD + CO2 + 1-hydroxyphenazine (rxn13787; gapfilling)
H2O + 2-amino-2-deoxyisochorismic acid <=> Pyruvate + H+ + trans-2,3-dihydro-3-hydroxyanthranilic acid (rxn13823; gapfilling)
S-Adenosyl-L-methionine + 3-oxododecanoyl-acp => H+ + 5-Methylthioadenosine + ACP + N-(3-oxo-dodecanoyl)-L-homoserine lactone (rxn13855; gapfilling)
S-Adenosyl-L-methionine + Butyryl-ACP => H+ + 5-Methylthioadenosine + N-Butyryl-L-homoserine lactone + ACP (rxn13860; conditional)
CoA + (R)-3-Hydroxydecanoyl-[acyl-carrier protein] <=> (S)-Hydroxydecanoyl-CoA + ACP (rxn13902; gapfilling)
NADPH + H+ + trans,trans-2,3,4,5-tetradehydroacyl-CoA (C8) <=> NADP + Trans-2,3-didehydroacyl-CoA (C8) (rxn13909; gapfilling)
UDP-N-acetyl-D-mannosamine (2NAc3N) acid <=> UDP-N-acetyl-D-mannosamine (2NAc(CH3C=NH)) acid (rxn13926; gapfilling)
2 Melitose <=> Sucrose + 3F-alpha-D-Galactosylraffinose (rxn13958; conditional)
H2O + S-Alkyl-thiohydroximate <=> NH3 + Pyruvate + Thiohydroximate (rxn13991; gapfilling)
Isopentenyldiphosphate + Solanesyl diphosphate => PPi + H+ + all trans Decaprenyl diphosphate (rxn14012; conditional)
NADPH + O2 + H+ + 2 Flaviolin => 2 H2O + NADP + 3,3'-Biflaviolin (rxn14013; conditional)
Isopentenyldiphosphate + trans,trans,cis-Geranylgeranyl diphosphate + H+ => PPi + ditrans,dicis-Pentaprenyl diphosphate (rxn14061; conditional)
  requires: Undecaprenyl diphosphate synthase (EC 2.5.1.31)
UDP-glucose + Sarsasapogenin <=> UDP + Asparagoside A (rxn14076; gapfilling)
NADPH + O2 + H+ + 2 Flaviolin => 2 H2O + NADP + 3,8'-Biflaviolin (rxn14083; conditional)
NADP + 7alpha,12alpha-Dihydroxy-5beta-cholestan-3-one <=> NADPH + H+ + 4-Cholesten-7alpha,12alpha-diol-3-one (rxn14092; gapfilling)
NADPH + H+ + Dihydrogeranylgeranyl diphosphate <=> NADP + Tetrahydrogeranylgeranyl diphosphate (rxn14094; conditional)
NAD + Aromatic primary alcohol <=> NADH + H+ + Aromatic aldehyde (rxn14095; gapfilling)
2 H2O + Geranylgeranyl diphosphate => PPi + H+ + Sclareol (rxn14096; conditional)
NADPH + H+ + Cinchoninone <=> NADP + Cinchonine (rxn14101; gapfilling)
NH3 + beta-Alanine <=> 2 H2O + 3-Aminopropiononitrile (rxn14106; gapfilling)
NADPH + O2 + H+ + 3-Indoleacetaldoxime => H2O + NADP + IAOx N-oxide (rxn14107; gapfilling)
2-Alkylmalic acid <=> 3-Alkylmalic acid (rxn14137; conditional)
O2 + 8'-apo-beta-Carotenol => 14'-apo-beta-Carotenal + 7-Hydroxy-6-methylhepta-3,5-dienal (rxn14139; conditional)
2 Melitose <=> Sucrose + Lychnose (rxn14145; gapfilling)
NADP + D-Threitol <=> NADPH + H+ + D-Erythrulose (rxn14150; conditional)
NADPH + H+ + Quinidinone <=> NADP + Quinidine (rxn14213; gapfilling)
ATP + 2-Deoxy-D-ribosyl-base => ADP + Deoxynucleoside 5'-phosphate (rxn14218; gapfilling)
O2 + L-Dopa => 4,5-seco-Dopa (rxn14235; gapfilling)
DMAPP + Naringenin => PPi + H+ + Flavaprenin (rxn14264; conditional)
NAD + Menth-8-en-2-ol <=> NADH + H+ + Menth-8-en-2-one (rxn14267; conditional)
2 NADPH + O2 + 2 H+ + 2-Nitrophenol => H2O + 2 NADP + Nitrite + Catechol (rxn14269; conditional)
NADP + Aromatic primary alcohol <=> NADPH + H+ + Aromatic aldehyde (rxn14280; gapfilling)
O2 + 2 L-Dopa => 2 NH3 + 2 3-(3,4-Dihydroxyphenyl)pyruvate (rxn14282; conditional)
PPi + 2,4-Dioxotetrahydropyrimidine D-ribonucleotide <=> PRPP + Hydrouracil (rxn14288; gapfilling)
Pseudotropine + Acyl-CoA => CoA + H+ + O-Acylpseudotropine (rxn14300; conditional)
NADPH + H+ + Quinidinone <=> NADP + Quinine (rxn14336; gapfilling)
H2O + N-Acetylmuramoyl-Ala <=> L-Alanine + N-Acetylmuramate (rxn14346; gapfilling)
NAD + Menth-8-ene-1,2-diol <=> NADH + H+ + 1-Hydroxymenth-8-en-2-one (rxn14363; conditional)
NADP + 5beta-Pregnane-11beta,21-diol-3,20-dione <=> NADPH + H+ + Corticosterone (rxn14379; conditional)
UDP-N-acetylglucosamine + Protein asparagine <=> UDP + 4-N-(N-Acetyl-D-glucosaminyl)-protein (rxn14380; conditional)
NAD + Melilotate <=> NADH + H+ + 2-Coumarate (rxn14383; gapfilling)
H2O + 7-Isopropyl-4-methyloxepan-2-one <=> 6-Hydroxy-3,7-dimethyloctanoate (rxn14397; conditional)
NADPH + H+ + Cinchoninone <=> NADP + Cinchonidine (rxn14398; gapfilling)
H2O + N-Acyl-L-homoserine lactone <=> N-Acyl-L-homoserine (rxn14399; conditional)
NADP + (R)-2,3-Dihydroxy-3-methylbutanoate <=> NADPH + H+ + (S)-2-Acetolactate (rxn15466; conditional)
  requires: Ketol-acid reductoisomerase (EC 1.1.1.86) OR Ketol-acid reductoisomerase (NAD(P)(+)) (EC 1.1.1.383)
H2O + 2-O-(alpha-D-Glucopyranosyl)-3-phospho-D-glycerate => Phosphate + 2-O-(alpha-D-Glucopyranosyl)-D-glycerate (rxn16507; conditional)
  requires: glucosyl-3-phosphoglycerate phosphatase (EC 3.1.3.85)
4-5-dihydroxy-2-3-pentanedione => (2R,4S)-2-methyl-2,4-dihydroxydihydrofuran-3-one (rxn20806; gapfilling)
1,4-Dihydroxy-6-naphthoate + UNKNOWN => Cyclic de-hypoxanthine futalosine (rxn20984; conditional)
  requires: 1,4-dihydroxy-6-naphtoate synthase
6 H2O + O2 + 4 Manganese(3+) <=> 12 H+ + 4 Manganese(IV) oxide (rxn22016; conditional)
  requires: Spore coat protein CotA
O2 + 4 Mn2+ + 4 H+ <=> 2 H2O + 4 Manganese(3+) (rxn22017; conditional)
  requires: Spore coat protein CotA
H2O + N-Formyl-4-amino-5-aminomethyl-2-methylpyrimidine => Formate + H+ + 4-Amino-5-aminomethyl-2-methylpyrimidine (rxn23044; conditional)
  requires: Amidohydrolase YlmB, involved in salvage of thiamin pyrimidine moiety OR YlmB
H+ + 7(1)-Hydroxychlorophyll a + 2 Reducedferredoxin <=> H2O + Chlorophyll a + 2 Oxidizedferredoxin (rxn24373; conditional)
  requires: 7-hydroxymethyl chlorophyll a reductase (EC 1.17.7.2)
H2O + Mesaconyl-CoA <=> (2R,3S)-beta-methylmalyl-CoA + H+ (rxn25270; conditional)
  requires: 2-methylfumaryl-CoA hydratase (EC 4.2.1.148)
Phosphate + Maltotetraose <=> Glucose-1-phosphate + Amylotriose (rxn26127; conditional)
  requires: Glycogen phosphorylase (EC 2.4.1.1) AND Maltodextrin phosphorylase (EC 2.4.1.1)
alpha-L-fucopyranose <=> beta-L-fucopyranose (rxn26305; conditional)
  requires: L-fucose mutarotase (EC 5.1.3.29)
alpha-L-Rhamnose <=> beta-L-Rhamnose (rxn26307; conditional)
  requires: L-rhamnose mutarotase (EC 5.1.3.32)
ATP + 4-5-dihydroxy-2-3-pentanedione => ADP + H+ + 4-hydroxy-2,3-pentanedione-5-phosphate (rxn26350; conditional)
  requires: Autoinducer 2 (AI-2) kinase LsrK (EC 2.7.1.-)
S-Adenosyl-L-methionine + TeO2 => S-Adenosyl-homocysteine + methylated tellurite (rxn26439; conditional)
  requires: Tellurite methyltransferase (EC 2.1.1.265)
S-Adenosyl-L-methionine + H+ + PRPn <=> L-Methionine + Methane + 5'-Deoxyadenosine + 5-phospho-alpha-D-ribosyl 1,2-cyclic phosphate (rxn26459; conditional)
  requires: Alpha-D-ribose 1-methylphosphonate 5-phosphate C-P lyase (EC 4.7.1.1)
UDP-2-acetamido-2,6-dideoxy-beta-L-talose <=> UDP-N-acetyl-beta-L-fucosamine (rxn40418; conditional)
  requires: UDP-N-acetyl-L-fucosamine synthase (EC 5.1.3.28)
H4MPT + Acceptor <=> 7,8-Dihydromethanopterin + Donor-H2 (rxn40752; conditional)
  requires: Archaeal flavoprotein COG1036
40 H2O + 40 ATP + N2 + 12 Reducedferredoxin => 40 ADP + 40 Phosphate + 2 NH3 + 26 H+ + 3 H2 + 12 Oxidizedferredoxin (rxn41598; conditional)
  requires: Nitrogenase (vanadium-iron) alpha chain (EC 1.18.6.1) AND Nitrogenase (vanadium-iron) beta chain (EC 1.18.6.1) AND Nitrogenase (vanadium-iron) delta chain (EC 1.18.6.1)
2 ATP + Reduced-Flavoproteins + 2 Cbi(II) + 4 H+ <=> 2 Triphosphate + 2 Adenosyl cobinamide + Oxidized-Flavoproteins (rxn42230; conditional)
  requires: Cob(I)alamin adenosyltransferase (EC 2.5.1.17) OR ATP:Cob(I)alamin adenosyltransferase (EC 2.5.1.17) OR ATP:Cob(I)alamin adenosyltransferase (EC 2.5.1.17), glycolate utilization OR ATP:Cob(I)alamin adenosyltransferase (EC 2.5.1.17), ethanolamine utilization OR ATP:Cob(I)alamin adenosyltransferase (EC 2.5.1.17), cobalamin synthesis OR Cob(I)alamin adenosyltransferase-like protein
H2O + O2 + D-Lysine => NH3 + H2O2 + 2-Oxo-6-aminocaproate (rxn42530; conditional)
  requires: D-amino-acid oxidase (EC 1.4.3.3)
ATP + Mevalonic acid <=> ADP + H+ + (R)-mevalonate 3-phosphate (rxn43975; conditional)
  requires: Mevalonate-3-kinase (EC 2.7.1.185)
2 S-Adenosyl-L-methionine + 6-hydroxymethyl dihydropterin + 2 5,10-Methylenetetrahydromethanopterin + Donor-H2 + 2 Lact-Coa <=> 2 L-Methionine + 2 5'-Deoxyadenosine + 2 7,8-Dihydromethanopterin + Acceptor + 2 Inactive-lactyl-Coa-dehydratases + 2-amino-6-[1-hydroxyethyl]-7-methyl-7,8-dihydropterin (rxn44185; gapfilling)
2 ADP + 2 Phosphate + Divinyl chlorophyllide a + 2 Oxidizedferredoxin <=> 2 H2O + 2 ATP + Divinylprotochlorophyllide + 2 Reducedferredoxin (rxn45223; conditional)
  requires: Light-independent protochlorophyllide reductase iron-sulfur ATP-binding protein ChlL (EC 1.3.7.7) AND Light-independent protochlorophyllide reductase subunit B (EC 1.3.7.7) AND Light-independent protochlorophyllide reductase subunit N (EC 1.3.7.7)
H2O + (8S)-3',8-cyclo-7,8-dihydroguanosine 5'-triphosphate <=> PPi + Precursor Z (rxn45996; conditional)
  requires: Cyclic pyranopterin monophosphate synthase (EC 4.6.1.17) OR Molybdenum cofactor biosynthesis protein MoaC
NADP + Divinyl chlorophyllide a <=> NADPH + H+ + Divinylprotochlorophyllide + hn (rxn46549; conditional)
  requires: Light-dependent protochlorophyllide reductase (EC 1.3.1.33)
2 GTP => PPi + H+ + GppppG (rxn00009; conditional)
2 Sucrose <=> D-Glucose + 1F-beta-D-Fructosylsucrose (rxn00012; conditional)
2 H+ + 2 Glucose-1-phosphate <=> D-Glucose + D-glucose-1,6-biphosphate (rxn00013; conditional)
H2O2 + 2 H+ + 2 Cytochrome c2+ <=> 2 H2O + 2 Cytochrome c3+ (rxn00014; conditional)
  requires: Cytochrome C551 peroxidase (EC 1.11.1.5)
2 NAD + 2 Hydroxylamine <=> 2 NADH + 2 H+ + Hyponitrite (rxn00017; conditional)
2 Cytochrome c3+ + 2 H2S2O3 <=> 2 H+ + 2 Cytochrome c2+ + Tetrathionate (rxn00023; conditional)
O2 + 2 H+ + 2 6-Hydroxynicotinate => 2 CO2 + 2 2,5-Dihydroxypyridine (rxn00037; gapfilling)
2 beta-Glucogallin <=> D-Glucose + 1-O,6-O-Digalloyl-beta-D-glucose (rxn00039; conditional)
O2 + 2 Catechol => 2 H2O + 2 1,2-Benzoquinone (rxn00043; conditional)
H2O + N-(6-Aminohexanoyl)-6-aminohexanoate <=> 2 Epsilcapramine (rxn00044; conditional)
3 O2 + 4 Catechol => 6 H2O + 2 Dibenzo[1,4]dioxin-2,3-dione (rxn00057; conditional)
NAD + H+ + 2 Fe+2 <=> NADH + 2 Fe+3 (rxn00068; conditional)
H2O + Triphosphate => Phosphate + PPi + 2 H+ (rxn00106; conditional)
  requires: Inorganic triphosphatase (EC 3.6.1.25)
H2O + Phosphoenolpyruvate => Phosphate + Pyruvate (rxn00153; conditional)
NAD + CoA + Pyruvate <=> NADH + CO2 + Acetyl-CoA (rxn00154; conditional)
  requires: Pyruvate dehydrogenase E1 component alpha subunit (EC 1.2.4.1) AND Pyruvate dehydrogenase E1 component (EC 1.2.4.1) AND Dihydrolipoamide dehydrogenase (EC 1.8.1.4) AND Pyruvate dehydrogenase E1 component beta subunit (EC 1.2.4.1) AND Dihydrolipoamide dehydrogenase of pyruvate dehydrogenase complex (EC 1.8.1.4) AND Dihydrolipoamide acetyltransferase component of pyruvate dehydrogenase complex (EC 2.3.1.12)
NADP + CoA + Pyruvate <=> NADPH + CO2 + Acetyl-CoA (rxn00155; conditional)
ATP + L-Glutamate + H+ => ADP + alpha-D-Glutamyl phosphate (rxn00180; gapfilling)
ATP + L-Glutamate + H+ => ADP + L-Glutamyl 1-phosphate (rxn00181; conditional)
H2O + O2 + L-Glutamate => NH3 + 2-Oxoglutarate + H2O2 (rxn00185; conditional)
NADP + CoA + 2-Oxoglutarate <=> NADPH + CO2 + Succinyl-CoA (rxn00197; conditional)
2-Oxoglutarate + H+ => CO2 + 4-Oxobutanoate (rxn00203; conditional)
H2O + O2 + CO => CO2 + H2O2 + H+ (rxn00207; conditional)
NAD + D-Glucose <=> NADH + H+ + Gluconolactone (rxn00217; conditional)
NADP + D-Glucose <=> NADPH + H+ + D-Glucono-1,4-lactone (rxn00218; conditional)
O2 + D-Glucose => H2O2 + 2-Dehydro-D-glucose (rxn00219; conditional)
H2O + D-glucose-6-phosphate => Phosphate + D-Glucose (rxn00220; conditional)
H2O + 6-Acetyl-D-glucose <=> D-Glucose + Acetate + H+ (rxn00235; conditional)
H2O + Oxaloacetate <=> Acetate + H+ + Oxalate (rxn00244; conditional)
Oxaloacetate <=> enol-Oxaloacetate (rxn00266; conditional)
Acetyl-CoA + Glycine => CoA + 2-Amino-acetoacetate (rxn00273; gapfilling)
Oxaloacetate + Glycine <=> Glyoxalate + L-Aspartate (rxn00276; conditional)
Acetyl-CoA + L-Alanine => CoA + 2-Amino-4-oxopentanoate (rxn00281; gapfilling)
NAD + Succinate <=> NADH + H+ + Fumarate (rxn00284; conditional)
H2O + Succinyl-CoA => CoA + Succinate + H+ (rxn00287; conditional)
NAD + L-Lysine <=> NADH + NH3 + 2 H+ + delta1-Piperideine-2-carboxylate (rxn00308; conditional)
Pyruvate + L-Lysine <=> L-Alanine + 2-Aminoadipate 6-semialdehyde (rxn00315; conditional)
  requires: lysine---pyruvate 6-transaminase (EC 2.6.1.71)
2-Oxoglutarate + L-Lysine <=> L-Glutamate + 2-Aminoadipate 6-semialdehyde (rxn00317; conditional)
L-Lysine <=> NH3 + L-Pipecolate (rxn00319; gapfilling)
H2O + L-Lysine 1,6-lactam <=> L-Lysine (rxn00323; conditional)
ATP + NH3 + L-Aspartate => ADP + Phosphate + H+ + L-Asparagine (rxn00339; conditional)
UDP-N-acetylglucosamine + UDP-galactose <=> H+ + UMP + UDP-N-acetyl-6-(D-galactose-1-phospho)-D-glucosamine (rxn00357; conditional)
Glucose-1-phosphate + Riboflavin <=> D-Glucose + FMN (rxn00393; conditional)
NAD + L-Arginine <=> H+ + Nicotinamide + N(omega)-(ADP-D-ribosyl)-L-arginine (rxn00397; gapfilling)
H2O + O2 + L-Arginine => NH3 + H2O2 + 2-Oxoarginine (rxn00398; gapfilling)
Pyruvate + CTP => Phosphoenolpyruvate + H+ + CDP (rxn00411; conditional)
  requires: Pyruvate kinase (EC 2.7.1.40)
ATP + L-Serine => PPi + (L-Seryl)adenylate (rxn00418; gapfilling)
  requires: Enterobactin synthetase component F (EC 2.7.7.-) OR Enterobactin synthetase component F, serine activating enzyme (EC 2.7.7.-)
H2O + NAD + L-Serine <=> NADH + NH3 + H+ + Hydroxypyruvate (rxn00419; conditional)
PPi + L-Serine <=> Phosphate + H+ + phosphoserine (rxn00421; conditional)
H2O2 + Methanol <=> 2 H2O + Formaldehyde (rxn00427; conditional)
2-Oxoglutarate + TPP + H+ => CO2 + Succinatesemialdehyde-thiamindiphosphateanion (rxn00442; gapfilling)
S-Adenosyl-L-methionine + L-Methionine <=> S-Adenosyl-homocysteine + S-Methyl-L-methionine (rxn00451; conditional)
MTTL + O-Acetyl-L-homoserine <=> Acetate + L-Methionine + H+ (rxn00453; conditional)
Glyoxalate + L-Methionine <=> Glycine + 4-methylthio 2-oxobutyrate (rxn00454; conditional)
L-Methionine <=> D-Methionine (rxn00457; conditional)
L-Methionine + H+ => CO2 + 3-Methylthiopropanamine (rxn00458; conditional)
Pyruvate + UTP => UDP + Phosphoenolpyruvate + H+ (rxn00460; conditional)
  requires: Pyruvate kinase (EC 2.7.1.40)
Ornithine + 2 Benzoyl-CoA => 2 CoA + 2 H+ + L-Ornithuric acid (rxn00464; conditional)
2-Oxoglutarate + Ornithine <=> H2O + L-Glutamate + H+ + 3,4-Dihydro-2H-Pyrrole-2-carboxylate (rxn00468; conditional)
H2O + NAD + L-Tryptophan <=> NADH + NH3 + H+ + Indolepyruvate (rxn00475; conditional)
H2O + NADP + L-Tryptophan <=> NADPH + NH3 + H+ + Indolepyruvate (rxn00476; conditional)
S-Adenosyl-L-methionine + L-Tryptophan <=> S-Adenosyl-homocysteine + H+ + Abrine (rxn00482; gapfilling)
ATP + L-Phenylalanine => PPi + 2 H+ + N-Adenylyl-L-phenylalanine (rxn00486; conditional)
L-Aspartate + Phenylpyruvate <=> Oxaloacetate + L-Phenylalanine (rxn00494; conditional)
Pyruvate + ITP <=> Phosphoenolpyruvate + H+ + IDP (rxn00517; conditional)
D-Glucose + ITP <=> H+ + D-glucose-6-phosphate + IDP (rxn00518; conditional)
ATP + L-Arginine + L-Tyrosine => PPi + AMP + 2 H+ + Kyotorphin (rxn00528; conditional)
CTP + D-fructose-6-phosphate => H+ + CDP + D-fructose-1,6-bisphosphate (rxn00554; conditional)
UTP + D-fructose-6-phosphate => UDP + H+ + D-fructose-1,6-bisphosphate (rxn00556; conditional)
ITP + D-fructose-6-phosphate <=> H+ + IDP + D-fructose-1,6-bisphosphate (rxn00557; conditional)
O2 + Hydroxylamine => H2O + H+ + Nitrite (rxn00570; conditional)
H2O + O2 + Nitroethane => H2O2 + H+ + Acetaldehyde + Nitrite (rxn00573; conditional)
UDP-galactose + Sucrose <=> UDP + Planteose (rxn00581; conditional)
Sucrose <=> Palatinose (rxn00582; conditional)
NAD + 1,2-Dihydroxycyclohexa-3,5-diene-1-carboxylate => NADH + CO2 + Catechol (rxn00591; gapfilling)
S-Adenosyl-L-methionine + Catechol <=> S-Adenosyl-homocysteine + H+ + Guaiacol (rxn00596; conditional)
Glycine + Succinyl-CoA => CoA + 2-Amino-3-oxoadipate (rxn00600; gapfilling)
NADP + Sorbitol 6-phosphate <=> NADPH + H+ + D-glucose-6-phosphate (rxn00603; conditional)
NADP + Glycerol-3-phosphate <=> NADPH + H+ + Glyceraldehyde3-phosphate (rxn00613; conditional)
D-Glucose + Glycerol-3-phosphate <=> D-glucose-6-phosphate + Glycerol (rxn00617; conditional)
UDP-galactose + H+ + Glycerol-3-phosphate <=> UDP + 2-(alpha-D-Galactosyl)-sn-glycerol 3-phosphate (rxn00618; conditional)
UDP-galactose + H+ + Glycerol-3-phosphate <=> UDP + alpha-D-Galactosyl-(1,1')-sn-glycerol 3-phosphate (rxn00619; conditional)
NADP + D-Fructose <=> NADPH + H+ + 5-Dehydro-D-fructose (rxn00631; conditional)
D-Glucose + D-Fructose <=> Gluconolactone + Sorbitol (rxn00633; conditional)
ITP + D-Fructose <=> H+ + D-fructose-6-phosphate + IDP (rxn00635; conditional)
H2O + 2 Glucose-1-phosphate => 2 Phosphate + Maltose (rxn00703; conditional)
O2 + Hydrouracil => H2O2 + Uracil (rxn00718; conditional)
Malonyl-CoA + Anthranilate => CoA + N-Malonylanthranilate (rxn00730; conditional)
H+ + Anthranilate => CO2 + Aniline (rxn00731; conditional)
0.5 O2 + Phosphate + H+ + 2-Oxobutyrate => H2O + CO2 + Propionyl phosphate (rxn00734; gapfilling)
3-phosphoadenylylsulfate + Choline <=> Adenosine 3-5-bisphosphate + H+ + Choline sulfate (rxn00755; conditional)
PPi + Glycerol <=> Phosphate + H+ + Glycerol-3-phosphate (rxn00767; conditional)
ATP + H+ + ribose-5-phosphate => ADP + Ribose 1,5-bisphosphate (rxn00771; conditional)
ADP + ribose-5-phosphate => Phosphate + ADPribose (rxn00773; conditional)
ATP + CoA + BIOT => PPi + AMP + Biotinyl-CoA (rxn00793; conditional)
2 S + Dethiobiotin <=> H+ + BIOT + H2S (rxn00796; gapfilling)
D-Ribose <=> D-Ribulose (rxn00798; conditional)
Acetyl-CoA + L-Leucine => CoA + H+ + N-Acetyl-L-leucine (rxn00805; conditional)
O2 + Galactose => H2O2 + D-galacto-Hexodialdose (rxn00815; conditional)
D-Glucose + dATP <=> H+ + D-glucose-6-phosphate + dADP (rxn00841; conditional)
D-Fructose + dATP <=> H+ + D-fructose-6-phosphate + dADP (rxn00842; conditional)
NADPH + O2 + H+ + Methane => H2O + NADP + Methanol (rxn00844; conditional)
  requires: Methane monooxygenase component A alpha chain (EC 1.14.13.25) AND Methane monooxygenase component C (EC 1.14.13.25) AND Methane monooxygenase component A beta chain (EC 1.14.13.25)
L-Glutamine + D-Alanine <=> NH3 + gamma-L-Glutamyl-D-alanine (rxn00850; conditional)
Acetyl-CoA + L-Histidine => CoA + H+ + N-Acetyl-L-histidine (rxn00861; conditional)
Isobutyryl-CoA <=> Butyryl-CoA (rxn00877; conditional)
S-Adenosyl-L-methionine + L-Inositol <=> S-Adenosyl-homocysteine + H+ + 4-O-Methyl-myo-inositol (rxn00886; conditional)
S-Adenosyl-L-methionine + L-Inositol <=> S-Adenosyl-homocysteine + H+ + 6-O-Methyl-myo-inositol (rxn00887; gapfilling)
H2O + NAD + N-Acetyl-D-glucosamine <=> NADH + 2 H+ + N-Acetyl-D-glucosaminate (rxn00893; conditional)
H2O + O2 + N-Acetyl-D-glucosamine => H2O2 + H+ + N-Acetyl-D-glucosaminate (rxn00894; conditional)
UDP-galactose + N-Acetyl-D-glucosamine <=> UDP + N-Acetyllactosamine (rxn00896; conditional)
NAD + CoA + 3-Methyl-2-oxobutanoate <=> NADH + CO2 + Isobutyryl-CoA (rxn00899; conditional)
5-10-Methylenetetrahydrofolate + FADH2 <=> FAD + H+ + 5-Methyltetrahydrofolate (rxn00909; gapfilling)
S-Adenosyl-L-methionine + Phenol <=> S-Adenosyl-homocysteine + H+ + Anisole (rxn00922; conditional)
UDP-glucose + Phenol <=> UDP + Aryl beta-D-glucoside (rxn00923; conditional)
H2O + Arylsulfate <=> Sulfate + H+ + Phenol (rxn00925; conditional)
NAD + CoA + Hexadecanal <=> NADH + H+ + Palmitoyl-CoA (rxn00944; conditional)
Acetyl-CoA + H+ + Citrate <=> Acetate + (3S)-Citryl-CoA (rxn00972; conditional)
ITP + D-Mannose <=> H+ + IDP + D-mannose-6-phosphate (rxn00976; conditional)
dATP + D-Mannose <=> H+ + dADP + D-mannose-6-phosphate (rxn00978; conditional)
L-Glutamine + Phenylpyruvate <=> L-Phenylalanine + 2-Oxoglutaramate (rxn01001; conditional)
L-Tryptophan + Phenylpyruvate <=> L-Phenylalanine + Indolepyruvate (rxn01002; conditional)
UTP + D-Glucuronate 1-phosphate => PPi + H+ + UDPglucuronate (rxn01006; gapfilling)
L-Lysine + Carbamoylphosphate => Phosphate + H+ + L-Homocitrulline (rxn01017; conditional)
Putrescine + Carbamoylphosphate => Phosphate + H+ + N-Carbamoylputrescine (rxn01020; conditional)
O2 + 2-Oxoglutarate + Thymine => CO2 + Succinate + 5-Hydroxymethyluracil (rxn01026; conditional)
NADPH + O2 + H+ + Cholesterol => H2O + NADP + Cholesterol-5alpha,6beta-epoxide (rxn01059; gapfilling)
NADPH + O2 + H+ + Cholesterol => H2O + NADP + Cholesterol-5beta,6beta-epoxide (rxn01060; conditional)
NADPH + O2 + H+ + Cholesterol => H2O + NADP + 20alpha-Hydroxycholesterol (rxn01061; gapfilling)
L-Threonine <=> D-Threonine (rxn01070; conditional)
H2O + O2 + Aminoethanol => NH3 + H2O2 + Glycolaldehyde (rxn01072; conditional)
ATP + Glucuronate => ADP + D-Glucuronate 1-phosphate (rxn01077; gapfilling)
H+ + L-Asparagine + Hydroxylamine <=> NH3 + L-Aspartylhydroxamate (rxn01083; conditional)
O2 + 2,3-Dihydroxybenzoate => 2 H+ + 2-Carboxy-cis,cis-muconate (rxn01095; conditional)
ATP + L-Serine + 2,3-Dihydroxybenzoate => ADP + Phosphate + H+ + 2,3-Dihydroxy-N-benzoyl-L-serine (rxn01097; gapfilling)
ATP + L-Serine + 2,3-Dihydroxybenzoate => PPi + AMP + 2 H+ + 2,3-Dihydroxy-N-benzoyl-L-serine (rxn01098; gapfilling)
GTP + 3-Phosphoglycerate => GDP + 1,3-Bisphospho-D-glycerate (rxn01105; conditional)
UDP-galactose + Undecaprenylphosphate <=> UMP + alpha-D-Galactosyl-diphosphoundecaprenol (rxn01119; conditional)
H2O + O2 + Dimethylglycine => H2O2 + Formaldehyde + Sarcosine (rxn01141; conditional)
ATP + D-Arabinose => ADP + H+ + D-Arabinose5-phosphate (rxn01148; conditional)
NAD + D-Arabinose <=> NADH + H+ + D-Arabinono-1,4-lactone (rxn01149; conditional)
NADP + D-Arabinose <=> NADPH + H+ + D-Arabinono-1,4-lactone (rxn01150; conditional)
D-Arabinose <=> D-Ribulose (rxn01152; conditional)
  requires: D-Arabinose ketol-isomerase (EC 5.3.1.3)
ATP + L-Glutamate + Methanamine => ADP + Phosphate + H+ + N5-Methyl-L-glutamine (rxn01159; conditional)
H2O + O2 + 3-aci-Nitropropanoate => H2O2 + Nitrite + 3-Oxopropanoate (rxn01175; conditional)
NH3 + APS <=> Sulfate + 2 H+ + Adenosine 5'-phosphoramidate (rxn01185; conditional)
4-Hydroxy-2-ketopimelate <=> Pyruvate + 4-Oxobutanoate (rxn01202; conditional)
NAD + CoA + 4MOP <=> NADH + CO2 + Isovaleryl-CoA (rxn01207; conditional)
L-Tryptophan + DMAPP => PPi + H+ + 4-(3-Methylbut-2-enyl)-L-tryptophan (rxn01212; conditional)
H+ + 5-10-Methylenetetrahydrofolate + dCMP <=> Dihydrofolate + Deoxy-5-methylcytidylate (rxn01224; conditional)
FAD + H+ + LACT <=> FADH2 + 3-Ketolactose (rxn01229; gapfilling)
NADP + L-Sorbose <=> NADPH + H+ + 5-Dehydro-D-fructose (rxn01239; conditional)
O2 + L-Sorbose => H2O2 + 5-Dehydro-D-fructose (rxn01240; conditional)
Pyruvate + H+ + Lipoamide => CO2 + S-Acetyldihydrolipoamide (rxn01242; conditional)
2-Oxoglutarate + H+ + Lipoamide => CO2 + S-Succinyldihydrolipoamide (rxn01243; conditional)
H+ + 3-Methyl-2-oxobutanoate + Lipoamide => CO2 + S-(2-Methylpropionyl)-dihydrolipoamide (rxn01244; conditional)
H+ + 4MOP + Lipoamide => CO2 + S-(3-Methylbutanoyl)-dihydrolipoamide (rxn01245; gapfilling)
2 H2O2 + H+ + Palmitate => 3 H2O + CO2 + Pentadecanal (rxn01246; conditional)
NAD + GLCN <=> NADH + H+ + 5-Dehydrogluconate (rxn01276; conditional)
Acetyl-CoA + Neu5Ac => CoA + N-Acetyl-4-O-acetylneuraminate (rxn01318; conditional)
Acetyl-CoA + Neu5Ac => CoA + N-Acetyl-7-O-acetylneuraminate (rxn01319; conditional)
Acetyl-CoA + Neu5Ac => CoA + N-Acetyl-9-O-acetylneuraminate (rxn01320; conditional)
NADP + DHA <=> NADPH + H+ + Androstenedione (rxn01339; gapfilling)
NADPH + O2 + H+ + Androstenedione => H2O + NADP + 19-Hydroxyandrostenedione (rxn01340; gapfilling)
ITP + Sedoheptulose7-phosphate <=> H+ + IDP + Sedoheptulose 1,7-bisphosphate (rxn01348; gapfilling)
H+ + ABEE => CO2 + Aniline (rxn01356; conditional)
3-phosphoadenylylsulfate + Aniline <=> Adenosine 3-5-bisphosphate + H+ + Benzenamine sulfate (rxn01357; conditional)
O2 + 2-Oxoglutarate + Deoxyuridine => CO2 + Succinate + Uridine (rxn01369; conditional)
H2O + N(omega)-(ADP-D-ribosyl)-L-arginine <=> L-Arginine + ADPribose (rxn01376; conditional)
Acetyl-CoA + Bekanamycin => CoA + H+ + N6'-Acetylkanamycin-B (rxn01379; conditional)
H2O + N1-Acetylspermidine <=> Acetate + Spermidine (rxn01402; gapfilling)
Putrescine + Spermidine <=> 1,3-Propanediamine + Homospermidine (rxn01405; conditional)
  requires: homospermidine synthase (EC 2.5.1.44)
Carnitine <=> H2O + 4-(Trimethylammonio)but-2-enoate (rxn01410; conditional)
Putrescine + Caffeoyl-CoA => CoA + H+ + N-Caffeoylputrescine (rxn01428; conditional)
Isocitrate + Caffeoyl-CoA => CoA + 2-Caffeoylisocitrate (rxn01430; conditional)
Glyoxalate + L-Kynurenine <=> Glycine + 4-(2-Aminophenyl)-2,4-dioxobutanoate (rxn01436; conditional)
H2O + O2 + GLUM => H2O2 + H+ + Glucosaminate (rxn01440; gapfilling)
H2O + N-Sulfo-D-glucosamine <=> Sulfate + GLUM (rxn01441; conditional)
ITP + GLUM <=> H+ + IDP + D-Glucosamine phosphate (rxn01442; conditional)
dATP + GLUM <=> H+ + dADP + D-Glucosamine phosphate (rxn01443; conditional)
S-Adenosyl-L-methionine + Indolepyruvate <=> S-Adenosyl-homocysteine + H+ + (S)-beta-Methylindolepyruvate (rxn01448; conditional)
H2O + NAD + D-Galacturonate <=> NADH + 2 H+ + D-Mucic acid (rxn01456; conditional)
2-Oxoglutarate + D-3-Amino-isobutanoate <=> L-Glutamate + 3-Oxo-2-methylpropanoate (rxn01481; gapfilling)
Pyruvate + D-3-Amino-isobutanoate <=> L-Alanine + 3-Oxo-2-methylpropanoate (rxn01482; conditional)
H2O + D-fructose-1,6-bisphosphate => Phosphate + D-fructose-1-phosphate (rxn01491; gapfilling)
H2O + HMG-CoA => CoA + H+ + Meglutol (rxn01502; conditional)
Succinyl-CoA + Meglutol <=> Succinate + HMG-CoA (rxn01503; conditional)
H2O + 2 O2 + Thiamin => 2 H2O2 + H+ + Thiamin acetic acid (rxn01536; conditional)
H2O + H+ + Guanosine <=> NH3 + Xanthosine (rxn01547; conditional)
ATP + L-Glutamate + Histamine => ADP + Phosphate + H+ + N(alpha)-gamma-L-Glutamylhistamine (rxn01552; gapfilling)
ATP + L-Glutamate + Histamine => PPi + AMP + 2 H+ + N(alpha)-gamma-L-Glutamylhistamine (rxn01553; gapfilling)
D-glucose-6-phosphate + GDP-glucose <=> GDP + Trehalose 6-phosphate (rxn01561; conditional)
NADPH + O2 + H+ + Progesterone => H2O + NADP + Testosterone acetate (rxn01585; conditional)
ATP + Formate + Dihydrofolate => ADP + Phosphate + 10-Formyldihydrofolate (rxn01604; conditional)
H+ + 2-Amino-3-oxoadipate => CO2 + 5-Aminolevulinate (rxn01627; gapfilling)
Pyruvate + L-2,4-Diaminobutyrate <=> L-Alanine + L-Aspartate4-semialdehyde (rxn01645; conditional)
ATP + Farnesyldiphosphate => ADP + Farnesyl triphosphate (rxn01655; conditional)
Farnesyldiphosphate => PPi + (-)-ABA (rxn01659; gapfilling)
Farnesyldiphosphate <=> NPP (rxn01660; conditional)
D-Galactose 1-phosphate + TTP => PPi + dTDP-galactose (rxn01676; conditional)
H+ + ribose-5-phosphate + ACTN <=> Acetaldehyde + 1-Deoxy-D-altro-heptulose 7-phosphate (rxn01687; conditional)
NADPH + O2 + 19-Oxoandrostendione => H2O + NADP + Formate + Estrone (rxn01691; gapfilling)
Palmitoyl-CoA + Ecdysone => CoA + Ecdysone palmitate (rxn01708; conditional)
L-Serine + Pyrazole <=> H2O + beta-Pyrazol-1-ylalanine (rxn01711; conditional)
Feruloyl-CoA + Tyramine => CoA + H+ + N-Feruloyltyramine (rxn01718; conditional)
Acetyl-CoA + Aniline => CoA + N-Acetylarylamine (rxn01719; conditional)
UDP-glucose + Aniline <=> UDP + N-D-Glucosylarylamine (rxn01720; conditional)
NAD + Carnitine <=> NADH + H+ + 3-Dehydrocarnitine (rxn01725; conditional)
  requires: carnitine 3-dehydrogenase (EC 1.1.1.108)
Acetyl-CoA + Carnitine => CoA + O-Acetylcarnitine (rxn01726; conditional)
H+ + Carnitine => CO2 + 2-Methylcholine (rxn01728; conditional)
CoA + GTP + H+ + Itaconate => Phosphate + GDP + Itaconyl-CoA (rxn01732; conditional)
CoA + H+ + ITP + Itaconate <=> Phosphate + IDP + Itaconyl-CoA (rxn01733; conditional)
Anthranilate + Benzoyl-CoA => CoA + N-Benzoylanthranilate (rxn01774; conditional)
Acetyl-CoA + D-Tryptophan => CoA + H+ + N-Acetyl-D-tryptophan (rxn01797; conditional)
O2 + 2-Oxoglutarate + Deoxyuridine => CO2 + Succinate + Uracil + Deoxyribonolactone (rxn01801; conditional)
Citramalyl-CoA <=> H2O + Itaconyl-CoA (rxn01804; conditional)
H2O + L-Arabinono-1,5-lactone <=> H+ + L-Arabinonate (rxn01829; gapfilling)
NADPH + O2 + H+ + Cyclopentanone => H2O + NADP + 5-Valerolactone (rxn01856; conditional)
H2O + FAD + Betaine aldehyde <=> BET + FADH2 (rxn01869; gapfilling)
Glutaryl-CoA + Dihydrolipoamide <=> CoA + H+ + S-Glutaryldihydrolipoamide (rxn01873; gapfilling)
H2O + Glycerophosphocholine <=> H+ + Glycerol + Phosphocholine (rxn01886; conditional)
H2O + CMP-N-acylneuraminate <=> CMP + H+ + N-Acylneuraminate (rxn01891; conditional)
CTP + N-Acylneuraminate => PPi + H+ + CMP-N-acylneuraminate (rxn01892; conditional)
3-Oxo-delta5-steroid <=> 3-Oxo-delta4-steroid (rxn01914; conditional)
O2 + 3-Hydroxyanthranilate => H2O2 + 6-Imino-5-oxocyclohexa-1,3-dienecarboxylate (rxn01928; conditional)
S-Adenosyl-L-methionine + 3-Hydroxyanthranilate <=> S-Adenosyl-homocysteine + H+ + 3-Hydroxy-4-methylanthranilate (rxn01929; conditional)
H+ + 3-Hydroxyanthranilate => CO2 + o-Aminophenol (rxn01931; conditional)
3 O2 + 2 3-Hydroxyanthranilate => 3 H2O2 + Cinnavalininate (rxn01932; gapfilling)
UDP-glucose + 4-Hydroxymandelonitrile <=> UDP + Taxiphyllin (rxn01955; conditional)
H2O + D-Arabinono-1,4-lactone <=> H+ + D-Arabinonate (rxn01959; conditional)
O2 + D-Arabinono-1,4-lactone => H2O2 + H+ + D-erythro-Ascorbate (rxn01960; gapfilling)
NADPH + O2 + H+ + Cholesterol => H2O + NADP + 22beta-Hydroxycholesterol (rxn01965; gapfilling)
ATP + beta-Alanine + gamma-Glutamylcysteine => ADP + Phosphate + H+ + gamma-L-Glutamyl-L-cysteinyl-beta-alanine (rxn01979; conditional)
CoA + 2-Oxoglutarate + H+ + dTDP-4-acetamido-4,6-dideoxy-D-glucose <=> Acetyl-CoA + L-Glutamate + dTDP-4-oxo-6-deoxy-D-glucose (rxn01998; conditional)
NADP + Prostaglandin D2 <=> NADPH + H+ + (5Z,13E)-9alpha-Hydroxy-11,15-dioxoprosta-5,13-dienoate (rxn02018; conditional)
NADH + O2 + H+ + Orcinol => H2O + NAD + 2,3,5-Trihydroxytoluene (rxn02031; conditional)
H+ + Orsellinate => CO2 + Orcinol (rxn02032; conditional)
Acetyl-CoA + Cortisol => CoA + Cortell (rxn02036; conditional)
3-phosphoadenylylsulfate + Cortisol <=> Adenosine 3-5-bisphosphate + H+ + Cortisol 21-sulfate (rxn02037; conditional)
HCN + Cysteine <=> H+ + H2S + L-3-Cyanoalanine (rxn02041; conditional)
ITP + D-Hexose <=> IDP + D-Hexose 6-phosphate (rxn02043; conditional)
dATP + D-Hexose <=> dADP + D-Hexose 6-phosphate (rxn02044; conditional)
NADP + ACTN <=> NADPH + H+ + DTYL (rxn02049; gapfilling)
H+ + Glycolate + F- <=> H2O + HFA (rxn02050; conditional)
ATP + Sorbitol => ADP + H+ + Sorbitol 6-phosphate (rxn02057; conditional)
H2O + Sorbitol 6-phosphate => Phosphate + Sorbitol (rxn02058; conditional)
ITP + Sorbitol <=> H+ + IDP + Sorbitol 6-phosphate (rxn02059; conditional)
dATP + Sorbitol <=> H+ + dADP + Sorbitol 6-phosphate (rxn02060; conditional)
NAD + 1-Octanol <=> NADH + H+ + 1-Octanal (rxn02066; conditional)
ATP + L-Glutamate + Ethylamine => ADP + Phosphate + H+ + L-Theanine (rxn02096; conditional)
H2O + L-Theanine <=> L-Glutamate + Ethylamine (rxn02097; conditional)
L-Tryptophan + DMAPP => PPi + H+ + Dimethylallyltryptophan (rxn02109; conditional)
NAD + d-Borneol <=> NADH + H+ + D-Camphor (rxn02110; conditional)
Acetyl-CoA + H+ + Citramalate <=> Acetate + L-Citramalyl-CoA (rxn02120; conditional)
H+ + Succinyl-CoA + Citramalate <=> Succinate + Citramalyl-CoA (rxn02121; conditional)